Reaction catalysed:
- a 2-methoxy-6-(all-trans-polyprenyl)phenol + 2 reduced [2Fe-2S]-[ferredoxin] + O2 + 2 H(+) = a 2-methoxy-6-(all-trans-polyprenyl)benzene-1,4-diol + 2 oxidized [2Fe-2S]-[ferredoxin] + H2O
Rhea reactions: a 2-methoxy-6-(all-trans-polyprenyl)phenol + 2 reduced [2Fe-2S]-[ferredoxin] + O2 + 2 H(+) = a 2-methoxy-6-(all-trans-polyprenyl)benzene-1,4-diol + 2 oxidized [2Fe-2S]-[ferredoxin] + H2O (RHEA:81183); 2-methoxy-6-(all-trans-hexaprenyl)phenol + 2 reduced [2Fe-2S]-[ferredoxin] + O2 + 2 H(+) = 2-methoxy-6-(all-trans-hexaprenyl)benzene-1,4-diol + 2 oxidized [2Fe-2S]-[ferredoxin] + H2O (RHEA:81279); 2-methoxy-6-(all-trans-heptaprenyl)phenol + 2 reduced [2Fe-2S]-[ferredoxin] + O2 + 2 H(+) = 2-methoxy-6-(all-trans-heptaprenyl)benzene-1,4-diol + 2 oxidized [2Fe-2S]-[ferredoxin] + H2O (RHEA:81283); 2-methoxy-6-(all-trans-octaprenyl)phenol + 2 reduced [2Fe-2S]-[ferredoxin] + O2 + 2 H(+) = 2-methoxy-6-(all-trans-octaprenyl)benzene-1,4-diol + 2 oxidized [2Fe-2S]-[ferredoxin] + H2O (RHEA:81287); 2-methoxy-6-(all-trans-nonaprenyl)phenol + 2 reduced [2Fe-2S]-[ferredoxin] + O2 + 2 H(+) = 2-methoxy-6-(all-trans-nonaprenyl)benzene-1,4-diol + 2 oxidized [2Fe-2S]-[ferredoxin] + H2O (RHEA:81291); 2-methoxy-6-(all-trans-decaprenyl)phenol + 2 reduced [2Fe-2S]-[ferredoxin] + O2 + 2 H(+) = 2-methoxy-6-(all-trans-decaprenyl)benzene-1,4-diol + 2 oxidized [2Fe-2S]-[ferredoxin] + H2O (RHEA:81295)
Cofactors recorded on its proteins: FAD (11)
Pathways recorded on its proteins:
- Cofactor biosynthesis; ubiquinone biosynthesis (11)

Swiss-Prot proteins (11 in 11 organisms):
- Bos taurus (Bovine): COQ6 (Q2KIL4)
- Caenorhabditis elegans: coq-6 (O01884)
- Danio rerio (Zebrafish) (Brachydanio rerio): coq6 (F1RAX8)
- Dictyostelium discoideum (Social amoeba): coq6 (Q54EN1)
- Drosophila melanogaster (Fruit fly): Coq6 (Q9VMQ5)
- Homo sapiens (Human): COQ6 (Q9Y2Z9)
- Mus musculus (Mouse): Coq6 (Q8R1S0)
- Rattus norvegicus (Rat): Coq6 (Q68FU7)
- Saccharomyces cerevisiae (strain ATCC 204508 / S288c) (Baker's yeast): COQ6 (P53318)
- Schizosaccharomyces pombe (strain 972 / ATCC 24843) (Fission yeast): coq6 (Q9Y7Z9)
- Xenopus tropicalis (Western clawed frog) (Silurana tropicalis): coq6 (Q6DF46)

This is EC 1.14.15.46, 2-methoxy-6-polyprenylphenol 4-hydroxylase.
Class: Oxidoreductases (EC 1.-.-.-) > Acting on paired donors, with incorporation or reduction of molecular oxygen. The oxygen incorporated need not be derived from O2 (EC 1.14.-.-) > With reduced iron-sulfur protein as one donor, and incorporation of one atom of oxygen (EC 1.14.15.-)
Comments:
- The enzyme, found in eukaryotes, is involved in the biosynthesis of ubiquinone.
- The vertebrate enzyme catalyzes two hydroxylations in the pathway at the positions meta to the prenyl side chain (the other hydroxylation is classified as EC 1.14.15.45).
- The number of isoprenoid subunits in the side chain varies in different species.
- The enzyme does not have any specificity concerning the length of the polyprenyl tail, and accepts tails of various lengths with similar efficiency.
